Pathway figure: Metabolic engineering strategies for enhancing citric acid production
Paper: Systems metabolic engineering for citric acid production by Aspergillus niger in the post-genomic era. Zhenyu Tong, et al. Microb Cell Fact. 2019;18:28. PMC6362574, Fig. 1
Text mining of the figure suggests these Homo sapiens genes: AOX1, GLA, CIT, MAL

Caption: Metabolic engineering strategies for enhancing citric acid production. The central metabolism pathway of A. niger was streamlined for citric acid production through engineering of targets for carbon utilization improvement, biosynthesis and precursor enhancement, by-product removal and feedback inhibition reduction and respiratory chain improvement. The Red Crosse represented corresponding gene (green) is deleted. The genes in red represented the targets required to be enhanced. The red dashed line with vertical bar represented the feed-back inhibition, i.e. T6P inhibited the activity of Hxk. STA starch, SUCR sucrose, GLC glucose, GLA gluconic acid, FRU fructose, G6P glucose-6-phosphate, T6P trehalose-6-phosphate, F6P fructose-6-phosphate, F-1,6-BP fructose-1,6-bisphosphate, PEP phosphoenol-pyruvate, PYR pyruvate, OAA oxaloacetate, AcCOA acetyl-CoA; MAL malate, OA oxalic acid, CIT citric acid, ICIT isocitric acid, 2-OG 2-oxoglutarate, SucCOA succinic CoA, SUCC succinate, FUM fumarate, AmyA amylase, GlaA glucoamylase, Inv inverase, AgdA alpha-1,4-glucosidase, GoxC glucose oxidase, Hxk hexokinase, GgsA trehalose-6-P synthase, Pfk1 phosphofructokinase, Pki pyruvate kinase, Pyc pyruvate decarboxylase, OahA oxaloacetate acetylhydrolase, Mdh malate dehydrogenase, Fum fumarase, Frds fumarate reductase, CitA citrate synthase, AOX1 alternative mitochondrial oxidoreductase
